MNXR207134: reaction in the MetaNetX namespace

Reaction: (2E)-Tetradecenoyl-ACP (MNXM1563652) + NADPH (MNXM738702) = Myristoyl-ACP (n-C14:0ACP) (MNXM1564030) + NADP(+) (MNXM5)
Not balanced or not checked.
Compounds:
- (2E)-Tetradecenoyl-ACP (MNXM1563652; vmhM:HC01603), C14H25OS*, charge 0, SMILES [*]SC(=O)/C=C/CCCCCCCCCCC
- NADPH (MNXM738702; chebi:57783), C21H26N7O17P3, charge -4, SMILES NC(=O)C1=CN([C@@H]2O[C@H](COP(=O)([O-])OP(=O)([O-])OC[C@H]3O[C@@H](N4C=NC5=C4N=CN=C5N)[C@H](OP(=O)([O-])[O-])[C@@H]3O)[C@@H](O)[C@H]2O)C=CC1
- Myristoyl-ACP (n-C14:0ACP) (MNXM1564030; vmhM:myrsACP), C14H27OS*, charge 0, SMILES [*]SC(=O)CCCCCCCCCCCCC
- NADP(+) (MNXM5; chebi:58349), C21H25N7O17P3, charge -3, SMILES NC(=O)C1=CC=C[N+]([C@@H]2O[C@H](COP(=O)([O-])OP(=O)([O-])OC[C@H]3O[C@@H](N4C=NC5=C4N=CN=C5N)[C@H](OP(=O)([O-])[O-])[C@@H]3O)[C@@H](O)[C@H]2O)=C1

The same reaction in each source database:
- VMH r0771: Nicotinamide adenine dinucleotide phosphate + Myristoyl-ACP (n-C14:0ACP) => h + Nicotinamide adenine dinucleotide phosphate - reduced + (2E)-Tetradecenoyl-ACP
